A KEGG ortholog group

Name of this ortholog: Respirovirus fusion glycoprotein F0
KEGG ortholog K24548
Symbol: F
